Automatic matches of the figure's words to Homo sapiens gene names (unchecked): CTD, MAVS, TBK1, IRF3, IRF7, TRAF3

Caption: At early times after RNA virus infection (4–8h), MAVS interacts with TRAF3 via its TRAF interacting motif (TIM); TRAF3 is subject to Lys63 polyubiquitination, leading to recruitment of the downstream kinases TBK1/IKKε and production of type I IFN. Subsequently, DUBA removes Lys63 polyubiquitination from TRAF3 which dissociates the TRAF3-TBK1 signaling complex. At late times after infection (12–16h), Triad3A physically associates TRAF3 via its TIM which promotes Lys48 polyubiquitination of TRAF3, and subsequent proteasomal degradation.
Paper: The E3 Ubiquitin Ligase Triad3A Negatively Regulates the RIG-I/MAVS Signaling Pathway by Targeting TRAF3 for Degradation. Peyman Nakhaei, et al. PLoS Pathog. 2009 Nov;5(11):e1000650. PMC2766052, F8
Pathway figure: The E3 Ubiquitin Ligase Triad3A Negatively Regulates the RIG-I/MAVS Signaling Pathway by Targeting TRAF3 for Degradation
